Organism: Leucocoprinus gongylophorus (Leaf-cutting ant fungus) (Leucoagaricus gongylophorus)

Member: Endo-1,4-beta-xylanase 1, gene Xyn1, UniProt A6YAP7, EC 3.2.1.8
  Endohydrolysis of (1->4)-beta-D-xylosidic linkages in xylans. PMID:18307762
  Location: Secreted

Pathway: xylan degradation (glycan degradation) in Leucocoprinus gongylophorus (Leaf-cutting ant fungus) (Leucoagaricus gongylophorus).
